Possible Homo sapiens genes, matched automatically to the figure's text: IGF1R, EGFR, GRB2, SHE, SRC

Caption: Schematic representation of the functional significance of activation of EGFR, IGF-1R, and β1-integrin receptor downstream signaling in wound healing. Under experimental conditions of mechanically “wounded” fibroblasts, PEPD activates EGFR-dependent downstream PI3K/Akt/mTOR signaling, while IGF-1R and β1-integrin receptor cooperate to activate MAPK (ERK1/2) pathway resulting in increased cell proliferation, migration and collagen biosynthesis. Created with BioRender.com.
Paper: Extracellular Prolidase (PEPD) Induces Anabolic Processes through EGFR, β1-integrin, and IGF-1R Signaling Pathways in an Experimental Model of Wounded Fibroblasts. Weronika Baszanowska, et al. Int J Mol Sci. 2021 Jan;22(2):942. PMC7833428, F6
Pathway figure: Functional significance of activation of EGFR, IGF-1R, and B1-integrin receptor downstream signaling in wound healing
